Relations of Homo sapiens OGFR in PhosphoSitePlus, through Pathway Commons

OGFR has its phosphorylation controlled by CDK1 [PMID 18234856, 18318008, 18452278, 18491316, 18510355, 18669648 and 41 more].